2,7-dichlorodibenzo-4-dioxin
Rattus norvegicus, Comparative Toxicogenomics Database, MeSH C000925

Interactions in context:
- CYP1A1 protein affects the metabolism of [2,7-dichlorodibenzo-4-dioxin co-treated with 2,8-dichlorodibenzo-4-dioxin] (PMID 15812643)
